A biochemical reaction

Equation
trans-2,3-Dehydroacyl-CoA + NADPH + H+ <=> Long-chain acyl-CoA + NADP+

Compounds
NADPH (C00005, C21H30N7O17P3)
NADP+ (C00006, C21H29N7O17P3)
H+ (C00080, H)
trans-2,3-Dehydroacyl-CoA (C00658, C24H37N7O17P3SR)
Long-chain acyl-CoA (C02843, C23H38N7O17P3S(CH2)2n)

Substrate-product pairs
NADPH / NADP+ (RC00001)

This reaction is very-long-chain acyl-CoA:NADP+ oxidoreductase.
KEGG reaction R09449

Enzymes
very-long-chain enoyl-CoA reductase (EC 1.3.1.93)

Orthologs
very-long-chain enoyl-CoA reductase (TER, TSC13, K10258): human TECR; budding yeast TSC13; Arabidopsis CER10
